MNXR142989: Gly glu L exchange

Reaction: Gly glu L (MNXM8667) [side 1] = Gly glu L (MNXM8667) [side 2]
Mass and charge balanced. Transport between compartments.

The same reaction in each source database:
- BiGG EX_gly_glu__L_e (Gly glu L exchange): Gly glu L C7H11N2O5 [model boundary] = Gly glu L C7H11N2O5 [extracellular]
